EC 5.5.1.14: syn-copalyl-diphosphate synthase (BRENDA)
Reaction: geranylgeranyl diphosphate = 9alpha-copalyl diphosphate
Class: Isomerases > Intramolecular lyases > Intramolecular lyases (only sub-subclass identified to date)
Synonyms: OsCPSsyn, OsCyc1, syn-CDP synthase, syn-copalyl diphosphate lyase (decyclizing), syn-copalyl diphosphate synthase
BRENDA pathways: diterpene phytoalexins precursors biosynthesis
KEGG pathways: Biosynthesis of secondary metabolites; Diterpenoid biosynthesis
MetaCyc pathways: abietic acid biosynthesis; carnosate bioynthesis; dehydroabietic acid biosynthesis; diterpene phytoalexins precursors biosynthesis; dolabralexins biosynthesis; ent-kaurene biosynthesis I; isopimaric acid biosynthesis; kauralexin biosynthesis; levopimaric acid biosynthesis; neoabietic acid biosynthesis; palustric acid biosynthesis; platensimycin biosynthesis

Protein:
- gene OsCPS4; Oryza sativa [Toyomasu 2014]
- CPS4 (Q0JF02) (japonica cultivar-group); Oryza sativa [Otomo 2004]
- CPS4 (Q6E7D7) (cultivars Nipponbare, Kitaake, or Zhonghua); Oryza sativa Japonica Group [Lu 2018]
- CPS4 (Q6E7D7) (indica cultivar-group); Oryza sativa [Xu 2004]

Reaction and mechanism:
- geranylgeranyl diphosphate = 9alpha-copalyl diphosphate (in contrast to EC 5.5.1.12 and EC 5.5.1.13, this enzyme produces copalyl diphosphate having the syn conformation); Oryza sativa [Otomo 2004, Xu 2004]

Natural substrates and products:
- geranylgeranyl diphosphate -> 9alpha-copalyl diphosphate; Oryza sativa Japonica Group [Lu 2018]
- geranylgeranyl diphosphate -> syn-copalyl diphosphate; Oryza sativa [Otomo 2004]
- geranylgeranyl diphosphate -> syn-copalyl diphosphate (product: precursor of the phytoalexins oryzalexin S, momilactone A, and momilactone B); Oryza sativa [Xu 2004]

Function:
- malfunction (knocking out or knocking down isoform CPS4 actually decreases rice susceptibility to the bacterial leaf blight pathogen Xanthomonas oryzae); Oryza sativa Japonica Group [Lu 2018]
- malfunction (the OsCPS4 knockdown mutant cps4-tos is more susceptible to rice blast fungus than the wild-type, possibly due to lower levels of momilactones and oryzalexin S in the mutant); Oryza sativa [Toyomasu 2014]
- metabolism (the syn-copalyl diphosphate synthase is responsible for phytoalexins momilactones and oryzalexin S biosynthesis); Oryza sativa [Toyomasu 2014]
- physiological function (isoform CPS4 plays a role in Xanthomonas oryzae non-host disease resistance); Oryza sativa Japonica Group [Lu 2018]

Localisation:
- plastid (deduced from the existence of a transit peptide sequence); Oryza sativa [Otomo 2004, Xu 2004]

Source tissue:
- leaf; Oryza sativa [Otomo 2004, Xu 2004]

Variants:
- generation of an OsCPS4 knockdown mutant, cps4-tos. Because Tos17 is inserted into the third intron of OsCPS4, the mature OsCPS4 mRNA is detected in the cps4-tos mutant as well as the wild type, screening Tos17 mutant lines using PCR. Mature OsCPS4 transcript levels in the cps4-tos mutant are about one sixth those in the wild-type. The cps4-tos mutant is more susceptible to rice blast fungus than the wild-type, possibly due to lower levels of momilactones and oryzalexin S in the mutant; Oryza sativa [Toyomasu 2014]

Cloning:
- expression of the full-length preprotein including the transit peptid in Escherichia coli, protein alone and as a C-terminal fusion to glutathione-S-transferase. Additionally, a partial cDNA sequence resembling the mature native protein was expressed alone as a potential pseudomature protein; Oryza sativa [Xu 2004]
- expression of the full-length protein as a fusion protein with glutathione-S-transferase at the N-terminus in Escherichia coli XL1-Blue; Oryza sativa [Otomo 2004]
- genotyping of the Tos17 insertion mutant; Oryza sativa [Toyomasu 2014]

Purification:
- affinity chromatography using Glutathione Sepharose B; Oryza sativa [Otomo 2004]
- hydroxyapatite chromatography, only partially purified; Oryza sativa [Xu 2004]

Names used:
- CPS4; Oryza sativa Japonica Group [Lu 2018]
- OsCPSsyn; Oryza sativa [Xu 2004]
- OsCyc1; Oryza sativa [Otomo 2004]
- syn-CDP synthase; Oryza sativa [Otomo 2004]
- syn-copalyl diphosphate synthase; Oryza sativa [Otomo 2004, Xu 2004]
- syn-CPP synthase; Oryza sativa Japonica Group [Lu 2018]

References:
[Otomo 2004] Otomo, K.; Kenmoku, H.; Oikawa, H.; Konig, W.A.; Toshima, H.; Mitsuhashi, W.; Yamane, H.; Sassa, T.; Toyomasu, T. Biological functions of ent- and syn-copalyl diphosphate synthases in rice: key enzymes for the branch point of gibberellin and phytoalexin biosynthesis (2004), Plant J., 39, 886-893.
[Xu 2004] Xu, M.; Hillwig, M.L.; Prisic, S.; Coates, R.M.; Peters, R.J. Functional identification of rice syn-copalyl diphosphate synthase and its role in initiating biosynthesis of diterpenoid phytoalexin/allelopathic natural products (2004), Plant J., 39, 309-318.
[Toyomasu 2014] Toyomasu, T.; Usui, M.; Sugawara, C.; Otomo, K.; Hirose, Y.; Miyao, A.; Hirochika, H.; Okada, K.; Shimizu, T.; Koga, J.; Hasegawa, M.; Chuba, M.; Kawana, Y.; Kuroda, M.; Minami, E.; Mitsuhashi, W.; Yamane, H. Reverse-genetic approach to verify physiological roles of rice phytoalexins: characterization of a knockdown mutant of OsCPS4 phytoalexin biosynthetic gene in rice (2014), Physiol. Plant., 150, 55-62.
[Lu 2018] Lu, X.; Zhang, J.; Brown, B.; Li, R.; Rodriguez-Romero, J.; Berasategui, A.; Liu, B.; Xu, M.; Luo, D.; Pan, Z.; Baerson, S.R.; Gershenzon, J.; Li, Z.; Sesma, A.; Yang, B.; Peters, R.J. Inferring roles in defense from metabolic allocation of rice diterpenoids (2018), Plant Cell, 30, 1119-1131 .